One subsystem of iML1515, a genome-scale metabolic model of Escherichia coli str. K-12 substr. MG1655: 16 reactions and 16 genes.

- 3-Carboxy-2-hydroxy-4-methylpentanoate + Nicotinamide adenine dinucleotide => 3-Carboxy-4-methyl-2-oxopentanoate + H+ + Nicotinamide adenine dinucleotide - reduced in the cytosol. 3-isopropylmalate dehydrogenase (EC 1.1.1.85), encoded by leuB or dmlA. Rhea 10894, 10893; KEGG R04426; MetaNetX MNXR100878.
- 3-Carboxy-4-methyl-2-oxopentanoate + H+ => 4-Methyl-2-oxopentanoate + CO2 in the cytosol. 2-Oxo-4-methyl-3-carboxypentanoate decarboxylation (EC 1.1.1.85), spontaneous (no gene). Rhea 25078, 25080; KEGG R01652; MetaNetX MNXR102180.
- 4-Methyl-2-oxopentanoate + L-Glutamate => 2-Oxoglutarate + L-Leucine in the cytosol. Leucine transaminase (irreversible) (EC 2.6.1.42, 2.6.1.6, 2.6.1.67), encoded by ilvE or tyrB. Rhea 18323, 18324; KEGG R01090; MetaNetX MNXR96229.
- 2-Oxoglutarate + L-Isoleucine <=> (S)-3-Methyl-2-oxopentanoate + L-Glutamate in the cytosol. Isoleucine transaminase (EC 2.6.1.42), encoded by ilvE. Rhea 24803, 24802; KEGG R02199; MetaNetX MNXR96228.
- 2-Oxoglutarate + L-Valine <=> 3-Methyl-2-oxobutanoate + L-Glutamate in the cytosol. Valine transaminase (EC 2.6.1.42, 2.6.1.6), encoded by ilvE. Rhea 24813, 24816; KEGG R01214; MetaNetX MNXR96230.
- 3-Methyl-2-oxobutanoate + Acetyl-CoA + H2O => 3-Carboxy-3-hydroxy-4-methylpentanoate + Coenzyme A + H+ in the cytosol. 2-isopropylmalate synthase (EC 2.3.3.13), encoded by leuA. Rhea 21527, 21525; KEGG R01213; MetaNetX MNXR100879.
- 2-Isopropylmaleate + H2O <=> 3-Carboxy-3-hydroxy-4-methylpentanoate in the cytosol. 2-isopropylmalate hydratase (EC 4.2.1.33), encoded by leuD and leuC. Rhea 16293, 16295; KEGG R03968; MetaNetX MNXR100826.
- 3-Methyl-2-oxobutanoate + L-Alanine <=> Pyruvate + L-Valine in the cytosol. Valine-pyruvate aminotransferase (EC 2.6.1.66), encoded by avtA. Rhea 22915, 22914; KEGG R01215; MetaNetX MNXR105217.
- 2-Oxobutanoate + H+ + Pyruvate => (S)-2-Aceto-2-hydroxybutanoate + CO2 in the cytosol. 2-aceto-2-hydroxybutanoate synthase (EC 2.2.1.6), encoded by (ilvN and ilvB) or (ilvI and ilvH). Rhea 27657, 27655; KEGG R08648; MetaNetX MNXR95260.
- (S)-2-Aceto-2-hydroxybutanoate + H+ + Nicotinamide adenine dinucleotide phosphate - reduced <=> (R)-2,3-Dihydroxy-3-methylpentanoate + Nicotinamide adenine dinucleotide phosphate in the cytosol. Ketol-acid reductoisomerase (2-Acetolactate) (EC 1.1.1.86), encoded by ilvC. Rhea 13496, 13494; MetaNetX MNXR100902.
- (R)-2,3-Dihydroxy-3-methylpentanoate => (S)-3-Methyl-2-oxopentanoate + H2O in the cytosol. Dihydroxy-acid dehydratase (2,3-dihydroxy-3-methylpentanoate) (EC 4.2.1.9), encoded by ilvD. Rhea 27694, 27696; KEGG R05070; MetaNetX MNXR97359.
- H+ + 2 Pyruvate => (S)-2-Acetolactate + CO2 in the cytosol. Acetolactate synthase (EC 2.2.1.6), encoded by (ilvI and ilvH) or (ilvN and ilvB). Rhea 25252, 25251; KEGG R00226; MetaNetX MNXR95271.
- (R)-2,3-Dihydroxy-3-methylbutanoate + Nicotinamide adenine dinucleotide phosphate <=> (S)-2-Acetolactate + H+ + Nicotinamide adenine dinucleotide phosphate - reduced in the cytosol. Ketol-acid reductoisomerase (2,3-dihydroxy-3-methylbutanoate) (EC 1.1.1.86, 1.1.1.383), encoded by ilvC. Rhea 22070, 22068; KEGG R04439; MetaNetX MNXR97523.
- (R)-2,3-Dihydroxy-3-methylbutanoate => 3-Methyl-2-oxobutanoate + H2O in the cytosol. Dihydroxy-acid dehydratase (2,3-dihydroxy-3-methylbutanoate) (EC 4.2.1.9), encoded by ilvD. Rhea 24810, 24811; KEGG R04441; MetaNetX MNXR97358.
- 3-Carboxy-2-hydroxy-4-methylpentanoate <=> 2-Isopropylmaleate + H2O in the cytosol. 3-isopropylmalate dehydratase (EC 4.2.1.33), encoded by leuD and leuC. Rhea 10679, 10677; KEGG R04001; MetaNetX MNXR100827.
- L-Threonine => 2-Oxobutanoate + Ammonium in the cytosol. L-threonine deaminase (EC 4.3.1.19), encoded by ilvA or tdcB. Rhea 22108, 22111; KEGG R00996; MetaNetX MNXR104714.

Genes: ilvE, leuD, leuC, ilvN, ilvB, ilvI, ilvH, ilvD, tyrB, leuB, dmlA, ilvC, leuA, ilvA, tdcB, avtA

Subsystem: Valine, Leucine, and Isoleucine Metabolism